Mechanobiology in Cardiovascular Disease Management: Potential Strategies and Current Needs
Mechanobiology in Cardiovascular Disease Management: Potential Strategies and Current Needs. Samantha K. Atkins, et al. Front Bioeng Biotechnol. 2016;4:79. PMC5056184, F1

Cardiovascular mechanobiology and potential mechanobiology-based therapies for cardiovascular disease: maintenance of tissue homeostasis under normal hemodynamics (A), hemodynamic pathway of disease development under perturbed flow conditions (B), targeted cell therapy aimed at blocking the flow-induced disease pathway (C), and flow normalization aimed at preventing the activation of the flow-induced disease pathway (D).

Possible Homo sapiens genes, matched automatically to the figure's text: CUBN, DCLK1, ADGRL1, CLU, AKR1C4, GZMB, POLR3K
